# 2-Hydroxy-3-oxopropanoate
KEGG compound C01146
Also called: Tartronate semialdehyde

Properties:
Formula: C3H4O4
Exact mass: 104.0110
Mol weight: 104.06

Reactions:
2 Glyoxylate <=> 2-Hydroxy-3-oxopropanoate + CO2 (R00013, EC 4.1.1.47)
Hydroxypyruvate <=> 2-Hydroxy-3-oxopropanoate (R01394, EC 5.3.1.22)
D-Glycerate + NAD+ <=> 2-Hydroxy-3-oxopropanoate + NADH + H+ (R01745, EC 1.1.1.60)
D-Glycerate + NADP+ <=> 2-Hydroxy-3-oxopropanoate + NADPH + H+ (R01747, EC 1.1.1.60)
5-Dehydro-4-deoxy-D-glucarate <=> Pyruvate + 2-Hydroxy-3-oxopropanoate (R02754, EC 4.1.2.20)
Dihydroxyfumarate <=> 2-Hydroxy-3-oxopropanoate + CO2 (R03127, EC 4.1.1.54)
2-Hydroxy-3-oxopropanoate + Pyruvate <=> 2-Dehydro-3-deoxy-D-glucarate (R03277, EC 4.1.2.20)

Pathways:
Ascorbate and aldarate metabolism (map00053)
Glyoxylate and dicarboxylate metabolism (map00630)
Metabolic pathways (map01100)

Cross-references:
CAS: 2480-77-5
PubChem: 4376
ChEBI: 16992
J-GLOBAL: J1.397.673B
